SynGO synapse annotation of Gria4
GO-CAM causal activity model. Organism: Mus musculus.
Rationale: Spontaneous EPSCs in thalamic nRT neurons in Gria4 KO mice have a lower amplitude and show a two fold slower decay time. This points to a postsynaptic role in membrane potential regulation of GluA4. GluA4 is mostly expressed in the thalamus, particularly in nRT, where it is the predominant AMPA receptor subunit at the CT-nRT synapse. GluA4-containing receptors have the fastest desensitization rate compared with other subunits expressed in the nRT. Thus, the loss of the GluA4 subunit is consistent with the reduced amplitude and the slower decay kinetics of sEPSCs in nRT neurons.. Experimental description: "Gria4 knockout mice (B6;129P2-Gria4tm1Dgen)20, constructed by Deltagen and ..."
Gene products: Gria4

Annotated activities:
1. transmitter-gated monoatomic ion channel activity involved in regulation of postsynaptic membrane potential, enabled by Gria4 [knockout, patch-clamp recording: PMID 21857658]
   occurs in: glutamatergic synapse (part of dorsal plus ventral thalamus) [PMID 21857658]